Influence of altered tumor metabolism on immune cells
The Metabolism and Immune Environment in Diffuse Large B-Cell Lymphoma. Jianbo Wu, et al. Metabolites. 2023 Jun;13(6). PMC10300995, F4

Influence of altered tumor metabolism on immune cells. In the TME, most glucose is consumed by tumor cells, resulting in glucose shortage of Teff, which decreases the section of IFN-γ, IL-7 and GzmB. Lactate accumulation in TME influences proliferation, effector function and secretion IL-2 and IFN-γof Teff. Lactate inhibits NK cell cytotoxicity, IFN-γ secretion and promotes NK cell apoptosis. Lactate also enhances Treg survival and immunosuppressive function via increasing PD-1 expression. The immunosuppressive function of TAMs is also promoted by lactate via activating Arg1 to produce arginine. Succinate, one of the metabolites in glucose metabolism, is able to enhance TAM immunosuppressive function via the PI3K-HIF-α pathway. IDO catalyzes tryptophan to Kyn, which impacts Teff function and enhances Treg survival. In this figure, the arrow “up” means increase or enhance; “down” means decrease or weaken. Teff: effector T cell; Treg: regulatory T cell; GzmB: granzyme B; NK: natural kill cell; TAMs: tumor-associated macrophages; Arg1: arginase 1; PI3K: phosphoinositide 3-kinase; HIF1α: hypoxia-inducible factor-1α; IDO: indoleamine 2,3 dioxygenase; TDO: tryptophan 2, 3-dioxygenase; Kyn: kynurenine

Candidate Homo sapiens genes, from OCR of the figure and alias matching: GZMB, ARG1, TAM, SUCNR1
